Text mining of the figure suggests these Homo sapiens genes: DHODH, CAD, UMPS

Caption: ATP and precursor metabolites are exported from mitochondria for de novo synthesis of nucleotides (pink arrows). Mitochondria are also platforms for the purinosome and pyrimidinosome. The purinosome contains six enzymes in the de novo purine biosynthesis pathway. Purinosome interaction with mitochondria is positively regulated by mTORC1. The pyrimdinosome contains the multi-subunit enzyme CAD and UMPS, which localise to mitochondria in an AMPK-dependent manner. AMPK activation increases flux through the pyrimidine biosynthesis pathway up to the production of orotate because AMPK also inhibits UMPS. Cytosolic pools of (d)NTPs are also maintained by nucleotide salvage from purine and pyrimidine nucleosides. Simplified nucleotide structures are depicted with phosphate (yellow), ribose (grey) and nucleobase (blue/green) groups. AMPK, AMP-activated protein kinase; Asp, aspartate; CAD, carbamoyl-phosphate synthetase 2, aspartate transcarbamoylase, and dihydroorotase; DHODH, dihydroorotate dehydrogenase; Gln, glutamine; Gly, glycine; PRPP, phosphoribosyl pyrophosphate; mTORC1, mammalian target of rapamycin complex 1; UMPS, uridine monophosphate synthase
Paper: High tide or low tide: the transport and metabolism of mitochondrial nucleotides. Thomas MacVicar, et al. Biochem J. 2025 Aug;482(16). PMC12493167, F1
Pathway figure: Mitochondria and cytosolic nucleotide metabolism
